Candidate Homo sapiens genes, from OCR of the figure and alias matching: EGF, NRP1, ERBB2, EGFR, SRC

Caption: β1 integrin induces EGFR- or HER (ErbB2)-targeted therapy resistance. In sensitive cells, the inhibition of the ErbB receptor family by either antibodies or tyrosine kinase inhibitors (TKIs) blocks Erk and Akt pathway activation leading to cell death and cell growth inhibition. In resistant cells, β1 integrin or its associated extracellular matrix (ECM) proteins are often overexpressed, leading to the activation of β1-downstream pathways such as PI3K or FAK/Src. These pathways converge to activate the serine kinase Akt that promotes cell survival and cell growth. Alternatively, β1 integrin can be activated by coreceptors such as neuropilin-1 (NRP-1) to trigger EGFR-targeted therapy resistance independently of integrin-mediated cell adhesion.
Paper: Role of Integrins in Resistance to Therapies Targeting Growth Factor Receptors in Cancer. Elisabete Cruz da Silva, et al. Cancers (Basel). 2019 May;11(5):692. PMC6562376, F1
Pathway figure: B1 integrin induces EGFR- or HER (ErbB2)-targeted therapy resistance
